BMP signaling pathway
Bu-M-P-ing Iron: How BMP Signaling Regulates Muscle Growth and Regeneration. Matthew J Borok, et al. J Dev Biol. 2020 Mar;8(1):4. PMC7151139, F1

The BMP signaling pathway. Binding of the ligand to the type II receptor recruits the type I receptor and activates Smad 1/5/8 by phosphorylation. The later engages Smad4, which is shared with the TGFb pathway, and the complex translocates to the nucleus to regulate transcription of target genes (e.g. Id). The pathway is blocked by several inhibitors (e.g. Noggin) as well as the inhibitory Smad6.

Possible Homo sapiens genes, matched automatically to the figure's text: SMAD6, SMAD1, SMAD5, SMAD4
